Organism: Escherichia coli K-12 MG1655
EC: 1.5.1.50, 1.5.1.3
General function: Involved in oxidoreductase activity
Specific function: Catalyzes the reduction of dihydrofolate to tetrahydrofolate

Reactions:
7,8-dihydrofolate monoglutamate + Hydrogen ion + NADPH + Dihydrofolic acid => NADP + Tetrahydrofolic acid
Dihydromethysticin + NADPH + Hydrogen ion => Tetrahydromonapterin + NADP

Metabolites:
7,8-Dihydroneopterin; Dihydrofolic acid; Hydrogen ion; NAD; NADH; NADP; NADPH; Tetrahydrofolic acid; Tetrahydromonapterin

Gene Ontology:
Function: binding; catalytic activity; oxidoreductase activity
Process: metabolic process; oxidation reduction

References:
PMID 9097039, PMID 9278503, PMID 14617668, PMID 16738553

Protein: Dihydrofolate reductase folM (folM, b1606, UniProt P0AFS3); also called DHFR